Pathway figure: The role of the Dishevelled DEP domain in Wnt/Beta-catenin signal transduction
Paper: The N-Terminal Part of the Dishevelled DEP Domain Is Required for Wnt/β-Catenin Signaling in Mammalian Cells. Petra Paclíková, et al. Mol Cell Biol. 2017 Sep 15;37(18):e00145-17. PMC5574038, F6
Candidate Homo sapiens genes, from OCR of the figure and alias matching: WNT3A, CTNNB1, LRP6

Caption: Model of the role of the Dishevelled DEP domain in Wnt/β-catenin signal transduction. Signal transduction is initiated by the interaction of Wnt3a with the extracellular part of LRP6 and Frizzled. DVL is recruited to the membrane and interacts with FZD. The N-terminal part of the DVL DEP domain (dark blue) is necessary for dynamic DVL membrane recruitment to Frizzled after Wnt3a treatment. Other regions of the DEP domain (light blue) that are important for the stable interaction of DVL with FZD and/or the plasma membrane and that are required for the function of DVL in the Wnt/PCP pathway are indispensable in this process. Via its DIX domain, DVL interacts with axin, which brings axin to the membrane complex and leads to LRP6 phosphorylation and downstream Wnt/β-catenin signaling. This Wnt3a-induced β-catenin signal transduction is indicated by blue arrows. Overexpression of DVL, commonly used in the experiments in the Wnt field, can bypass the requirement for the DEP domain in the Wnt/β-catenin pathway by nucleating endogenous DVL and axin (via the DIX domain) and triggering Wnt ligand-independent β-catenin activation. This pathway is indicated by an orange arrow.
